CDYL (Homo sapiens): relations recorded in Comparative Toxicogenomics Database
Pathway Commons computed the links between genes from records about chemicals. Many just mean that two genes share a chemical or a treatment in the cited papers.

CDYL has its expression controlled by NOG [PMID 27188386].
CDYL has its state changed by CXCL8 [PMID 25435355, 28238931]; HSPA1A [PMID 25435355, 31730894].
CDYL is affected by 2,2',4,4'-Tetrabromodiphenyl ether [PMID 31675489]; 2,4,6-tribromophenol [PMID 31675489]; 2,4-dibromophenyl 2,4,6-tribromophenyl ether [PMID 31675489]; 3,3',5,5'-tetrabromobisphenol A [PMID 31675489]; Arsenic [PMID 25304211]; CGP 52608 [PMID 28238834]; FR900359 [PMID 37730182]; Zinc deficiency [PMID 18593933]; aflatoxin B1 [PMID 27153756]; aristolochic acid A [PMID 33212167]; benzo[a]pyrene [PMID 20064835, 25435355, 27901495]; benzo[a]pyrene diol epoxide I [PMID 19150397, 20382639]; bisphenol A [PMID 31675489]; cadmium dichloride [PMID 26472689]; caffeine [PMID 35688186]; calcitriol [PMID 16002434]; cannabidiol [PMID 27918106]; copper(II) sulfate [PMID 19549813]; coumarin [PMID 35688186]; coumestrol [PMID 19167446]; crocidolite asbestos [PMID 25351596]; cyclosporin A [PMID 19770486, 20106945]; decabromodiphenyl ether [PMID 31675489]; dorsomorphin [PMID 27188386]; entinostat [PMID 26272509, 27188386].
CDYL is affected by formaldehyde [PMID 20655997]; methylmercury chloride [PMID 28001369]; paracetamol [PMID 29067470, 33387578]; sodium arsenite [PMID 32844245]; sunitinib [PMID 31533062]; urethane [PMID 28818685]; valproic acid [PMID 25064622, 25979313, 29154799].
CDYL is in a complex with RORA.